iYali: Steroid biosynthesis
Organism: Yarrowia lipolytica
25 reactions and 19 genes.

reaction | equation | compartment | EC | gene rule | PMID
acyl-CoA:sterol acyltransferase (oleoyl-CoA:ergosterol), ER membrane | oleoyl-CoA + ergosterol <-> coenzyme A + ergosteryl oleate | endoplasmic reticulum membrane | 2.3.1.26 | YALI0F06578g | 10672016
acyl-CoA:sterol acyltransferase (palmitoleoyl-CoA:ergosterol), ER membrane | palmitoleoyl-CoA + ergosterol <-> coenzyme A + ergosteryl palmitoleate | endoplasmic reticulum membrane | 2.3.1.26 | YALI0F06578g | 10672016
C-s24 sterol reductase | ergosta-5,7,22,24(28)-tetraen-3beta-ol + H+ + NADPH -> ergosterol + NADP(+) | endoplasmic reticulum | 1.3.1.71 | YALI0D19206g | -
lanosterol synthase | (S)-2,3-epoxysqualene -> lanosterol | cytoplasm | 5.4.99.7 | YALI0F04378g | -
cytochrome P450 lanosterol 14-alpha-demethylase (NADP) | 2 H+ + lanosterol + 3 NADPH + 3 oxygen -> 4,4-dimethyl-5alpha-cholesta-8,14,24-trien-3beta-ol + formate + 4 H2O + 3 NADP(+) | cytoplasm | 1.14.13.70, 1.6.2.4 | YALI0B05126g and YALI0D04422g | 10622712
C-14 sterol reductase | 4,4-dimethyl-5alpha-cholesta-8,14,24-trien-3beta-ol + H+ + NADPH -> 14-demethyllanosterol + NADP(+) | cytoplasm | 1.3.1.70 | YALI0B23298g | -
C-4 sterol methyl oxidase (4,4-dimethylzymosterol) | 14-demethyllanosterol + 3 H+ + 3 NADPH + 3 oxygen -> 4beta-methylzymosterol-4alpha-carboxylic acid + 4 H2O + 3 NADP(+) | cytoplasm | 1.14.13.72 | YALI0F11297g | -
C-3 sterol dehydrogenase (4-methylzymosterol) | 4beta-methylzymosterol-4alpha-carboxylic acid + NADP(+) -> 3-dehydro-4-methylzymosterol + carbon dioxide + H+ + NADPH | cytoplasm | 1.1.1.170 | YALI0C22165g | -
C-3 sterol keto reductase (4-methylzymosterol) | 3-dehydro-4-methylzymosterol + H+ + NADPH -> 4alpha-methylzymosterol + NADP(+) | cytoplasm | 1.1.1.270 | YALI0B17644g | -
C-4 methyl sterol oxidase | 4alpha-methylzymosterol + H+ + NADPH + oxygen -> H2O + NADP(+) + zymosterol intermediate 1a | cytoplasm | 1.14.13.72 | YALI0F11297g | -
C-3 sterol dehydrogenase | NADP(+) + zymosterol intermediate 1c -> carbon dioxide + H+ + NADPH + zymosterol intermediate 2 | cytoplasm | 1.1.1.170 | YALI0C22165g | 22194828
C-3 sterol keto reductase (zymosterol) | H+ + NADPH + zymosterol intermediate 2 -> NADP(+) + zymosterol | cytoplasm | 1.1.1.270 | YALI0B17644g | -
S-adenosyl-methionine delta-24-sterol-c-methyltransferase | S-adenosyl-L-methionine + zymosterol -> fecosterol + H+ + S-adenosyl-L-homocysteine | cytoplasm | 2.1.1.41 | YALI0F08701g | -
C-8 sterol isomerase | fecosterol -> episterol | cytoplasm | 5.-.-.- | YALI0B17204g or YALI0E32065g | -
C-5 sterol desaturase | episterol + H+ + NADPH + oxygen -> ergosta-5,7,24(28)-trien-3beta-ol + 2 H2O + NADP(+) | cytoplasm | 1.14.19.20 | YALI0D20878g | -
C-22 sterol desaturase (NADP) | ergosta-5,7,24(28)-trien-3beta-ol + H+ + NADPH + oxygen -> ergosta-5,7,22,24(28)-tetraen-3beta-ol + 2 H2O + NADP(+) | cytoplasm | 1.14.19.41 | YALI0A18062g | -
C-4 methyl sterol oxidase | H+ + NADPH + oxygen + zymosterol intermediate 1a -> 2 H2O + NADP(+) + zymosterol intermediate 1b | cytoplasm | 1.14.13.72 | YALI0F11297g | -
C-4 methyl sterol oxidase | H+ + NADPH + oxygen + zymosterol intermediate 1b -> H2O + NADP(+) + zymosterol intermediate 1c | cytoplasm | 1.14.13.72 | YALI0F11297g | 22194828
squalene epoxidase (NAD) | H+ + NADH + oxygen + squalene -> (S)-2,3-epoxysqualene + H2O + NAD | endoplasmic reticulum | 1.14.14.17 | YALI0E15730g | 10622712 Closed in the default model.
squalene epoxidase (NADP) | H+ + NADPH + oxygen + squalene -> (S)-2,3-epoxysqualene + H2O + NADP(+) | endoplasmic reticulum | 1.14.14.17 | YALI0E15730g | 10622712
squalene synthase | 2 farnesyl diphosphate + H+ + NADPH -> 2 diphosphate + NADP(+) + squalene | cytoplasm | 2.5.1.21 | YALI0A10076g | -
ergosteryl ester hydrolase (16:1), lipid particle | ergosteryl palmitoleate + H2O -> ergosterol + H+ + palmitoleate | lipid particle | 3.1.1.13 | YALI0E00528g or YALI0E32035g | 16835446, 14640980
ergosteryl ester hydrolase (18:1), lipid particle | H2O + ergosteryl oleate -> ergosterol + H+ + oleate | lipid particle | 3.1.1.13 | YALI0E00528g or YALI0E32035g | 16835446, 14640980
PC phospholipase A2, lipid particle | phosphatidylcholine + H2O -> fatty acid + 1-acylglycerophosphocholine + H+ | lipid particle | 3.1.1.3 | YALI0F10010g | 22345606
PE phospholipase A2, lipid particle | phosphatidylethanolamine + H2O -> fatty acid + 1-acylglycerophosphoethanolamine + H+ | lipid particle | 3.1.1.3 | YALI0F10010g | 22345606

Genes: YALI0F06578g, YALI0B23298g, YALI0A18062g, YALI0C22165g, YALI0B17644g, YALI0F11297g, YALI0D20878g, YALI0B17204g, YALI0E32065g, YALI0D19206g, YALI0B05126g, YALI0D04422g, YALI0F04378g, YALI0F08701g, YALI0E15730g, YALI0A10076g, YALI0E00528g, YALI0E32035g, YALI0F10010g